Ligand: Gad1
Organism: Mus musculus
Protein name: Glutamate decarboxylase 1

Receptors in cell-cell communication lists:
- Grm4 (Metabotropic glutamate receptor 4): listed by Cain 2020, LIANA mouse consensus, NicheNet v1
- G3XA00: listed by OmniPath ligrecextra; stimulation; PMID 32196115, 1780024